MNXR122701: RXN-9202.c

Reaction: 4-(1-methylpyrrolidin-2-yl)-3-oxobutanoate + CO2 + H(+) = 3-Oxoglutaric acid + 1-methylpyrrolinium
Mass and charge balanced.
Compounds:
- 4-(1-methylpyrrolidin-2-yl)-3-oxobutanoate (MNXM10153; chebi:234325), C9H15NO3, charge 0, SMILES C[NH+]1CCCC1CC(=O)CC(=O)[O-]
- CO2 (MNXM13; chebi:16526), CO2, charge 0, SMILES O=C=O
- H(+) (MNXM1; mnx:PROTON), H, charge 1, SMILES [H+]
- 3-Oxoglutaric acid (MNXM15455; chebi:88950), C5H6O5, charge 0, SMILES O=C(O)CC(=O)CC(=O)O
- 1-methylpyrrolinium (MNXM1615; chebi:27435), C5H10N, charge 1, SMILES C[N+]1=CCCC1

The same reaction in each source database:
- MetaCyc RXN-9202: H+ + 1-methylpyrrolinium + acetonedicarboxylate => 4-(1-methyl-2-pyrrolidinyl)-3-oxobutanoate + CO2
- ModelSEED rxn25443 (RXN-9202.c): H+ + 1-Methylpyrrolinium + acetonedicarboxylate = CO2 + 4-(1-methyl-2-pyrrolidinyl)-3-oxobutanoate
